Acquisition of cell identity in the female gametophyte
Recent advances in understanding female gametophyte development. Debra J Skinner, et al. F1000Res. 2018;7:F1000 Faculty Rev-804. PMC6013762, F2

RKD genes (expression pattern shown in blue) may act early to set up a default egg cell state in the gametophyte and continue to promote egg cell identity later. At the micropylar pole, auxin signaling, together with sporophytically active AMP1 (green) which could potentially affect the auxin:cytokinin balance, acts to specify synergid cell identity. The egg cell (with blue nucleus) maintains synergid identity by suppressing egg cell fate in the adjacent synergid cells (black nuclei). CKI1 (orange) represses micropylar fates in the chalazal domain and is needed to specify central cell identity (polar nuclei in red) in a pathway involving AHP proteins. CKI1, together with additional factors that may be provided from the chalaza, specifies antipodal cell fates (yellow nuclei). Note: The nuclei in this sketch are not drawn to scale. AC, antipodal cell; AHP, Arabidopsis phosphotransfer protein; AMP1, altered meristem program 1; CC, central cell; CK, cytokinin; CKI1, CYTOKININ INSENSITIVE 1; EC, egg cell; RKD, RWP-RK DOMAIN CONTAINING; SC, synergid cell.
